A KEGG ortholog group

Reactions catalysed:
- Adenosyl cobyrinate hexaamide + (R)-1-Aminopropan-2-ol <=> Adenosyl cobinamide + H2O (R05226)

Pathways:
- Porphyrin metabolism (map00860)
- Metabolic pathways (map01100)

Functional classification:
- Enzymes > 3. Hydrolases > 3.5  Acting on carbon-nitrogen bonds, other than peptide bonds > 3.5.1  In linear amides > 3.5.1.90  this ortholog

This ortholog is adenosylcobinamide hydrolase.
KEGG ortholog K08260
Symbol: cbiZ
EC: 3.5.1.90

Cross-references:
- COG: COG1865
- GO: 0043756

References:
- Woodson JD and Escalante-Semerena JC. CbiZ, an amidohydrolase enzyme required for salvaging the coenzyme B12 precursor cobinamide in archaea. Proc Natl Acad Sci U S A 101:3591-6 (2004) doi:10.1073/pnas.0305939101
